MNXR158633: Enoyl Coenzyme A Hydratase

Reaction: (2E)-pentadecenoyl-CoA + H2O = 3-Hydroxypentadecanoyl Coenzyme A
Mass and charge balanced.
Compounds:
- (2E)-pentadecenoyl-CoA (MNXM1103993; chebi:77545), C36H58N7O17P3S, charge -4, SMILES CCCCCCCCCCCC/C=C/C(=O)SCCNC(=O)CCNC(=O)[C@H](O)C(C)(C)COP(=O)([O-])OP(=O)([O-])OC[C@H]1O[C@@H](N2C=NC3=C2N=CN=C3N)[C@H](O)[C@@H]1OP(=O)([O-])[O-]
- H2O (WATER; mnx:WATER), H2O, charge 0, SMILES [H]O[H]
- 3-Hydroxypentadecanoyl Coenzyme A (MNXM744544; biggM:M00795), C36H60N7O18P3S, charge -4, SMILES CCCCCCCCCCCCC(O)CC(=O)SCCNC(=O)CCNC(=O)[C@H](O)C(C)(C)COP(=O)([O-])OP(=O)([O-])OC[C@H]1O[C@@H](N2C=NC3=C(N)N=CN=C32)[C@H](O)[C@@H]1OP(=O)([O-])[O-]

The same reaction in each source database:
- BiGG HMR_3183 (Enoyl Coenzyme A Hydratase): 3-Hydroxypentadecanoyl Coenzyme A = H2O H2O + (2E)-Pentadecenoyl Coenzyme A
